SoxS regulon
Escherichia coli K-12 MG1655, RegulonDB 14.5

SoxS is a dual transcriptional activator and participates in the removal of superoxide and nitric oxide and protection from organic solvents and antibiotics . SoxS shares 49% identity with MarA and the N-terminal domain of Rob . These proteins activate a common set of about 50 target genes , the marA/soxS/rob regulon, involved in antibiotic resistance , superoxide resistance , and tolerance to organic solvents and heavy metals .

Encoded by: soxS
Also called: SoxS; regulation of superoxide response regulon
Active forms: SoxS
Regulator type: transcription factor
Targets: 54 genes (50 activated, 4 repressed, 0 both)
Site symmetry: asymmetric
Sequences: binding site in capitals, flanks in lower case

Regulated transcription units and genes:
- rfaYZ (promoter waaYp, sigma70): waaY, lipopolysaccharide core heptose (II) kinase; waaZ, lipopolysaccharide core biosynthesis protein WaaZ
    activator, site gcaactaaacCGTGGCACAAATGGGCAATTtatccatcgg at -42.5 from the transcription start; strong evidence (a person inferred or reviewed a computer inference of sequence function based on similarity to a consensus sequence.; binding of purified proteins; electrophoretic mobility shift assay with purified protein evidence; gene expression analysis; inferred from direct assay; beta-galactosidase reporter gene assay evidence). PMID 19376854, 40324004
- ybjC-nfsA-rimK-ybjN (promoter ybjCp, sigma70): ybjC, DUF1418 domain-containing protein YbjC; nfsA, NADPH-dependent nitro/quinone reductase NfsA; rimK, ribosomal protein S6 modification protein; ybjN, protein YbjN
    activator, site ttaattgctaAAAGCTATAACTGTTAAACAcaatacagtg at -40.5 from the transcription start; strong evidence (a person inferred or reviewed a computer inference of sequence function based on similarity to a consensus sequence.; binding of purified proteins; gene expression analysis). PMID 12067348, 21097628
    activator, site ggtttaacctGTTGCATTAATTGCTAAAAGctataactgt at -56.5 from the transcription start; confirmed evidence (a person inferred or reviewed a computer inference of sequence function based on similarity to a consensus sequence.; binding of purified proteins; inferred by a human based on computational evidence; chip-exo evidence used in manual assertion; gene expression analysis; high-throughput rna-seq evidence). PMID 11741843, 12392714, 21097628, 26279566
- acnA (promoter acnAp2, sigma70): acnA, aconitate hydratase 1
    activator, site aaggtttctcCTCTTTTATCAATTTGGGTTgttatcaaat at -51.5 from the transcription start; confirmed evidence (a person inferred or reviewed a computer inference of sequence function based on similarity to a consensus sequence.; binding of purified proteins; inferred by a human based on computational evidence; chip-exo evidence used in manual assertion; gene expression analysis; high-throughput rna-seq evidence). PMID 12067348, 26279566, 21097628
- nfsB (promoter nfsBp, sigma70): nfsB, NAD(P)H-dependent nitroreductase NfsB
    activator, site gcggaaatctATAGCGCATTTTTCTCGCTTaccatttctc at -43.5 from the transcription start; strong evidence (a person inferred or reviewed a computer inference of sequence function based on similarity to a consensus sequence.; binding of purified proteins; gene expression analysis). PMID 12067348, 21097628
- rob (promoter robp): rob, DNA-binding transcriptional dual regulator Rob
    repressor, site actgaatgctAAAACAGCAAAAAATGCTATtatccaatta at -19.5 from the transcription start; strong evidence (a person inferred or reviewed a computer inference of sequence function based on similarity to a consensus sequence.; binding of purified proteins). PMID 16478729
- acrZ (promoter acrZp, sigma70): acrZ, multidrug efflux pump accessory protein AcrZ
    activator, site cgcaaagctgACCGCACAAAAGGGGAGTGCttttctgtgc at -40.5 from the transcription start; weak evidence (inferred by a human based on computational evidence; gene expression analysis). PMID 23010927
- ydbK-ompN (promoter ydbKp): ydbK, putative pyruvate-flavodoxin oxidoreductase; ompN, outer membrane porin N
    activator, site gctgatgtggGGGACACAAAAGCGAAAATGcagaagaaag at -54.5 from the transcription start; confirmed evidence (a person inferred or reviewed a computer inference of sequence function based on similarity to a consensus sequence.; binding of purified proteins; site mutation; gene expression analysis). PMID 24025246
    activator, site atgtgggggaCACAAAAGCGAAAATGCAGAagaaagccat at -50.5 from the transcription start; confirmed evidence (a person inferred or reviewed a computer inference of sequence function based on similarity to a consensus sequence.; binding of purified proteins; site mutation; gene expression analysis). PMID 24025246
- map-glnD-dapD: map, methionine aminopeptidase; glnD, protein-PII uridylyltransferase/uridylyl-removing enzyme; dapD, tetrahydrodipicolinate succinylase
    activator, site aaaaccttcaGTGGCACGTTTGGCGAAATTcagaatgatt at -101.0 from the first gene; weak evidence (automated inference based on similarity to consensus sequences; gene expression analysis). PMID 12067348
- mdaB: mdaB, NADPH:quinone oxidoreductase MdaB
    activator, site cgcaaaagacTTTGCACATTTTGCTAATTTcaccgtaccg at -68.0 from the first gene; weak evidence (automated inference based on similarity to consensus sequences; gene expression analysis). PMID 12067348
- yhbW: yhbW, putative luciferase-like monooxygenase YhbW
    activator, site gcctaagtaaATAGCTCACTTTGTTAACAActttaactac at -66.0 from the first gene; weak evidence (automated inference based on similarity to consensus sequences; gene expression analysis). PMID 12067348
- aldA (promoter aldAp, sigma70): aldA, aldehyde dehydrogenase A
    activator, site gcgatggaaaGTCGCTCGTTACGTTAAAAAttgcccgttt at -161.0 from the transcription start; weak evidence (automated inference based on similarity to consensus sequences; gene expression analysis). PMID 12067348
- decR (promoter decRp, sigma70): decR, DNA-binding transcriptional activator DecR
    activator, site tttgcgttgaATTTGTCATTTTGTGCCGTGgtgtttaaac at -63.0 from the transcription start; strong evidence (inferred by a human based on computational evidence; chip-exo evidence used in manual assertion; high-throughput rna-seq evidence). PMID 26279566
- nfo (promoter nfop, sigma70): nfo, endonuclease IV
    activator, site cgcataaaccACTACATCTTGCTCCTGTTAacccgctatc at -26.0 from the transcription start; strong evidence (inferred by a human based on computational evidence; chip-exo evidence used in manual assertion; high-throughput rna-seq evidence). PMID 26279566
    activator, site caaagcgtcaTCGCATAAACCACTACATCTtgctcctgtt at -37.0 from the transcription start; strong evidence (a person inferred or reviewed a computer inference of sequence function based on similarity to a consensus sequence.; binding of cellular extracts; gene expression analysis). PMID 10564485, 8825776, 7896696, 8034583
- yrbL (promoter yrbLp): yrbL, protein kinase-like domain-containing protein YrbL
    activator, site taagaggcatTGTTTAGGTTTTGTTTAAGTtaatcgacca at -26.0 from the transcription start; strong evidence (inferred by a human based on computational evidence; chip-exo evidence used in manual assertion; high-throughput rna-seq evidence). PMID 26279566
- nepI (promoter nepIp): nepI, purine ribonucleoside exporter
    activator, site gttaaagtggTCGGCTTTTCCCCTGAAACAtgccacgggt at 6.0 from the transcription start; strong evidence (inferred by a human based on computational evidence; chip-exo evidence used in manual assertion; high-throughput rna-seq evidence). PMID 26279566
- ompW (promoter ompWp): ompW, outer membrane protein W
    repressor; weak evidence (gene expression analysis). PMID 31634530
- micF (promoter micFp2, sigma38): micF, small regulatory RNA MicF
    activator, site aagattattgCGGAATGGCGAAATAAGCACctaacatcaa at -119.5 from the transcription start; confirmed evidence (inferred by a human based on computational evidence; chip-exo evidence used in manual assertion; binding of cellular extracts; binding of purified proteins; high-throughput rna-seq evidence). PMID 11601842, 26279566, 8034583
    activator, site gtatttgacaGCACTGAATGTCAAAACAAAaccttcactc at -38.5 from the transcription start; confirmed evidence (inferred by a human based on computational evidence; chip-exo evidence used in manual assertion; binding of cellular extracts; binding of purified proteins; high-throughput rna-seq evidence). PMID 11601842, 26279566, 8034583
- poxB (promoter poxBp2, sigma38): poxB, pyruvate oxidase
    activator, site ttcatcgggcTATTTAACCGTTAGTGCCTCctttctctcc at -60.5 from the transcription start; weak evidence (a person inferred or reviewed a computer inference of sequence function based on similarity to a consensus sequence.; gene expression analysis). PMID 10564485
- pqiABC (promoter pqiAp3, sigma38): pqiA, intermembrane transport protein PqiA; pqiB, intermembrane transport protein PqiB; pqiC, intermembrane transport lipoprotein PqiC
    activator, site ccgcggcaaaAGCAGAAACTGTAAAACGCAgcagtagcaa at -40.0 from the transcription start; confirmed evidence (a person inferred or reviewed a computer inference of sequence function based on similarity to a consensus sequence.; binding of purified proteins; site mutation; gene expression analysis). PMID 10564485, 8899708
- pgi (promoter pgip2, sigma38): pgi, glucose-6-phosphate isomerase
    activator, site cattacgctaACGGCACTAAAACCATCACAtttttctgtg at -39.5 from the transcription start; weak evidence (a person inferred or reviewed a computer inference of sequence function based on similarity to a consensus sequence.; gene expression analysis). PMID 12067348, 18368388
- cadA: cadA, lysine decarboxylase 1
    activator; weak evidence (gene expression analysis). PMID 34543694
- acrAB (promoter acrAp, sigma70): acrA, multidrug efflux pump membrane fusion lipoprotein AcrA; acrB, multidrug efflux pump RND permease AcrB
    activator, site ttgcgcttctTGTTTGGTTTTTCGTGCCATatgttcgtga at -72.5 from the transcription start; confirmed evidence (a person inferred or reviewed a computer inference of sequence function based on similarity to a consensus sequence.; binding of purified proteins; inferred by a human based on computational evidence; chip-exo evidence used in manual assertion; gene expression analysis; high-throughput rna-seq evidence). PMID 10564485, 26279566, 21097628
- poxB (promoter poxBp1, sigma70): poxB, pyruvate oxidase
    activator, site ttcatcgggcTATTTAACCGTTAGTGCCTCctttctctcc at -60.5 from the transcription start; weak evidence (a person inferred or reviewed a computer inference of sequence function based on similarity to a consensus sequence.; gene expression analysis). PMID 10564485
- pqiABC (promoter pqiAp1, sigma70): pqiA, intermembrane transport protein PqiA; pqiB, intermembrane transport protein PqiB; pqiC, intermembrane transport lipoprotein PqiC
    activator, site ccgcggcaaaAGCAGAAACTGTAAAACGCAgcagtagcaa at -40.0 from the transcription start; confirmed evidence (a person inferred or reviewed a computer inference of sequence function based on similarity to a consensus sequence.; binding of purified proteins; site mutation; gene expression analysis). PMID 10564485, 8899708
- fpr (promoter fprp, sigma70): fpr, flavodoxin/ferredoxin-NADP+ reductase
    activator, site cctctgattgATTTGATCGATTGAGCCTTCcagtccttcg at -56.5 from the transcription start; confirmed evidence (binding of purified proteins; inferred by a human based on computational evidence; chip-exo evidence used in manual assertion; a person inferred or reviewed a computer inference of sequence function based on similarity to a consensus sequence.; gene expression analysis; high-throughput rna-seq evidence). PMID 10564485, 11395452, 21097628, 26279566, 8522515
- micF (promoter micFp1, sigma70): micF, small regulatory RNA MicF
    activator, site gtatttgacaGCACTGAATGTCAAAACAAAaccttcactc at -38.5 from the transcription start; confirmed evidence (inferred by a human based on computational evidence; chip-exo evidence used in manual assertion; binding of cellular extracts; binding of purified proteins; high-throughput rna-seq evidence). PMID 11601842, 26279566, 8034583
    activator, site aagattattgCGGAATGGCGAAATAAGCACctaacatcaa at -119.5 from the transcription start; confirmed evidence (inferred by a human based on computational evidence; chip-exo evidence used in manual assertion; binding of cellular extracts; binding of purified proteins; high-throughput rna-seq evidence). PMID 11601842, 26279566, 8034583
- sodA (promoter sodAp, sigma70): sodA, superoxide dismutase (Mn)
    activator, site cccttacgaaAAGTACGGCATTGATAATCAttttcaatat at -44.0 from the transcription start; confirmed evidence (binding of purified proteins; inferred by a human based on computational evidence; chip-exo evidence used in manual assertion; a person inferred or reviewed a computer inference of sequence function based on similarity to a consensus sequence.; binding of cellular extracts; gene expression analysis; high-throughput rna-seq evidence). PMID 11395452, 21097628, 26279566, 8825776, 7896696
- fumC (promoter fumCp2, sigma38): fumC, fumarase C
    activator, site ggtttttttaCATGGCACGAAAGACCAAACatttgttatc at 19.5 from the transcription start; confirmed evidence (inferred by a human based on computational evidence; chip-exo evidence used in manual assertion; binding of purified proteins; gene expression analysis; high-throughput rna-seq evidence). PMID 11395452, 12392714, 26279566, 8522515, 7592392
- marRAB (promoter marRp, sigma70): marR, DNA-binding transcriptional repressor MarR; marA, DNA-binding transcriptional dual regulator MarA; marB, multiple antibiotic resistance protein MarB
    activator, site acttgaaccgATTTAGCAAAACGTGGCATCggtcaattca at -61.5 from the transcription start; strong evidence (binding of purified proteins; a person inferred or reviewed a computer inference of sequence function based on similarity to a consensus sequence.; gene expression analysis). PMID 10564485, 8636021, 21097628
- soxS (promoter soxSp, sigma70): soxS, DNA-binding transcriptional dual regulator SoxS
    repressor, site gaattatactCCCCAACAGATGAATTAACGaactgaacac at 3.0 from the transcription start; confirmed evidence (inferred by a human based on computational evidence; chip-exo evidence used in manual assertion; binding of purified proteins; high-throughput rna-seq evidence; gene expression analysis). PMID 26279566, 8226698
- zwf (promoter zwfp, sigma70): zwf, NADP+-dependent glucose-6-phosphate dehydrogenase
    activator, site ttttcccgtaATCGCACGGGTGGATAAGCGtttacagttt at -51.5 from the transcription start; confirmed evidence (binding of purified proteins; inferred by a human based on computational evidence; chip-exo evidence used in manual assertion; a person inferred or reviewed a computer inference of sequence function based on similarity to a consensus sequence.; site mutation; gene expression analysis; high-throughput rna-seq evidence). PMID 11395452, 26279566, 10564485, 7896696, 8825776, 21097628
- ribA (promoter ribAp1, sigma70): ribA, GTP cyclohydrolase 2
    activator, site aggaaaaattGACAGATTTGTGCCATTCCGtgaacgatcg at -69.0 from the transcription start; confirmed evidence (binding of purified proteins; a person inferred or reviewed a computer inference of sequence function based on similarity to a consensus sequence.; inferred by a human based on computational evidence; chip-exo evidence used in manual assertion; high-throughput rna-seq evidence; gene expression analysis). PMID 26279566, 8709966, 10102373, 10564485
- fldB (promoter fldBp, sigma70): fldB, flavodoxin 2
    activator, site ttatggtcacTCATTTGATCCATTATGCCTtattgtgccg at -49.0 from the transcription start; weak evidence (a person inferred or reviewed a computer inference of sequence function based on similarity to a consensus sequence.; gene expression analysis). PMID 10714981
    activator, site catttgatccATTATGCCTTATTGTGCCGTgactaaagcg at -38.0 from the transcription start; weak evidence (a person inferred or reviewed a computer inference of sequence function based on similarity to a consensus sequence.; gene expression analysis). PMID 10714981, 12067348
- inaA (promoter inaAp, sigma70): inaA, putative lipopolysaccharide kinase InaA
    activator, site attcattaatACGACACGTTTCATTAAGATtttcctcagg at -41.5 from the transcription start; strong evidence (binding of purified proteins; a person inferred or reviewed a computer inference of sequence function based on similarity to a consensus sequence.; gene expression analysis). PMID 11395452, 21097628, 10564485
- uof-fur (promoter uofp): uof, RyhB-regulated fur leader peptide; fur, DNA-binding transcriptional dual regulator Fur
    activator, site tacgccgtatTAATAGATAATGCCAATCAAaataattgct at -61.5 from the transcription start; confirmed evidence (binding of purified proteins; inferred by a human based on computational evidence; high-throughput chip-exo evidence; high-throughput rna-seq evidence). PMID 10419964, 26279566
- fldA-uof-fur (promoter fldAp): fldA, flavodoxin 1; uof, RyhB-regulated fur leader peptide; fur, DNA-binding transcriptional dual regulator Fur
    activator, site ttccactttcATGTAGCACAGTGTGCAGTCctgctcgttt at -61.5 from the transcription start; confirmed evidence (binding of purified proteins; a person inferred or reviewed a computer inference of sequence function based on similarity to a consensus sequence.; inferred by a human based on computational evidence; chip-exo evidence used in manual assertion; gene expression analysis; high-throughput rna-seq evidence). PMID 11395452, 26279566, 10419964, 10564485
- zinT (promoter zinTp, sigma70): zinT, metal-binding protein ZinT
    activator; weak evidence (gene expression analysis). PMID 12480884
- ptsG (promoter ptsGp1): ptsG, glucose-specific PTS enzyme IIBC component
    activator, site ttgtgacataTGTTTTGTCAAAATGTGCAActtctccaat at -83.5 from the transcription start; strong evidence (a person inferred or reviewed a computer inference of sequence function based on similarity to a consensus sequence.; binding of purified proteins; gene expression analysis). PMID 18368388
- pgi (promoter pgip, sigma70): pgi, glucose-6-phosphate isomerase
    activator, site cattacgctaACGGCACTAAAACCATCACAtttttctgtg at -39.5 from the transcription start; weak evidence (a person inferred or reviewed a computer inference of sequence function based on similarity to a consensus sequence.; gene expression analysis). PMID 12067348, 18368388
- tolC-ygiBC (promoter tolCp4, sigma38): tolC, outer membrane channel TolC; ygiB, DUF1190 domain-containing protein YgiB; ygiC, peptide—spermidine ligase YgiC
    activator, site ttaacgccctATGGCACGTAACGCCAACCTtttgcggtag at -52.5 from the transcription start; weak evidence (automated inference based on similarity to consensus sequences; gene expression analysis). PMID 18673442, 11321589, 9473050
- tolC-ygiBC (promoter tolCp3): tolC, outer membrane channel TolC; ygiB, DUF1190 domain-containing protein YgiB; ygiC, peptide—spermidine ligase YgiC
    activator, site ttaacgccctATGGCACGTAACGCCAACCTtttgcggtag at -40.5 from the transcription start; weak evidence (automated inference based on similarity to consensus sequences; gene expression analysis). PMID 18673442, 11321589, 9473050
- lpxC (promoter lpxCp2): lpxC, UDP-3-O-acyl-N-acetylglucosamine deacetylase
    activator, site gggtttcgagGCTCTTTGTGCTAAActggcccgcc at -40.0 from the transcription start; weak evidence (a person inferred or reviewed a computer inference of sequence function based on similarity to a consensus sequence.; electrophoretic mobility shift assay with purified protein evidence; inferred from direct assay; beta-galactosidase reporter gene assay evidence). PMID 40324004
- lpxL (promoter lpxLp): lpxL, lauroyl acyltransferase
    activator, site gcatgatataGCAATTATCGATAATtaacatccac at -40.0 from the transcription start; weak evidence (a person inferred or reviewed a computer inference of sequence function based on similarity to a consensus sequence.; electrophoretic mobility shift assay with purified protein evidence; inferred from direct assay; beta-galactosidase reporter gene assay evidence). PMID 40324004
- pbpG: pbpG, peptidoglycan DD-endopeptidase PbpG
    repressor, site ctcctttgacGATCGCACTTTTTGCtcgttatgat at -95.0 from the first gene; weak evidence (a person inferred or reviewed a computer inference of sequence function based on similarity to a consensus sequence.; inferred from direct assay; beta-galactosidase reporter gene assay evidence). PMID 40324004
